LPS lipid A biosynthesis in Gillisella ampelina (strain ATCC BAA-846 / DSM 112012 / S4) (Agrobacterium vitis)

Class: Bacterial outer membrane biogenesis

Member: Bifunctional protein GlmU, gene glmU (Avi_2170), UniProt B9JWC4, EC 2.7.7.23, 2.3.1.157
  alpha-D-glucosamine 1-phosphate + acetyl-CoA = N-acetyl-alpha-D-glucosamine 1-phosphate + CoA + H(+) [RHEA:13725]
  N-acetyl-alpha-D-glucosamine 1-phosphate + UTP + H(+) = UDP-N-acetyl-alpha-D-glucosamine + diphosphate [RHEA:13509]
  Cofactors: Mg(2+)
  Location: Cytoplasm
  Function: Catalyzes the last two sequential reactions in the de novo biosynthetic pathway for UDP-N-acetylglucosamine (UDP-GlcNAc). The C-terminal domain catalyzes the transfer of acetyl group from acetyl coenzyme A to glucosamine-1-phosphate (GlcN-1-P) to produce N-acetylglucosamine-1-phosphate (GlcNAc-1-P), which is converted into UDP-GlcNAc by the transfer of uridine 5-monophosphate (from uridine 5-triphosphate), a reaction catalyzed by the N-terminal domain.
  Evidence for the pathway: by sequence model
